# geissoschizine dehydrogenase
EC 1.3.1.36
Class: Oxidoreductases > Acting on the CH-CH group of donors > With NAD+ or NADP+ as acceptor
Systematic name: geissoschizine:NADP+ 4,21-oxidoreductase

[Reaction]
geissoschizine + NADP+ = 4,21-didehydrogeissoschizine + NADPH

[Reactions in KEGG]
(19E)-Geissoschizine + NADP+ <=> 4,21-Dehydrogeissoschizine + NADPH (R03860)

[Substrates]
geissoschizine; NADP+

[Products]
4,21-didehydrogeissoschizine; NADPH

[Pathways]
Indole alkaloid biosynthesis (map00901)
Metabolic pathways (map01100)
Biosynthesis of secondary metabolites (map01110)

[Comment]
Involved in the interconversion of heteroyohimbine alkaloids in Catharanthus roseus.

[Orthologs]
geissoschizine synthase (GS, K23493)

[History]
EC 1.3.1.36 created 1986

[References]
Pfitzner A and Stockigt J. Partial-purification and characterization of geissoschizine dehydrogenase from suspension-cultures of Catharanthus roseus. Phytochemistry 21:1585-1588 (1982)
